3-phosphoshikimate 1-carboxyvinyltransferase (EC 2.5.1.19): catalytic mechanism

Enolpyruvylshikimate 3-phosphate synthase (EPSP synthase) catalyses the sixth step in aromatic amino acid biosynthesis in bacteria, plants and some parasites. It forms EPSP from shikimate 3-phosphate and phospho-enolpyruvate in an addition/elimination reaction the proceeds through a tetrahedral intermediate. Because this biosynthetic pathway is absent in animals, the enzyme is a potential antibacterial target with knock-out strains being avirulent.
Reference protein: 3-phosphoshikimate 1-carboxyvinyltransferase, aroA (P0A6D3) of Escherichia coli (strain K12)
Reaction: 3-phosphonatoshikimate(3-) (CHEBI:145989) + phosphonatoenolpyruvate (CHEBI:58702) => 5-O-(1-carboxylatovinyl)-3-phosphonatoshikimate (CHEBI:57701) + hydrogenphosphate (CHEBI:43474)

Mechanism proposal 1 (rating 3 of 3): An aspartate residue deprotonates the 5-OH of the shikimate 3-phosphate, activating the oxygen to attack at the C2 of phospho-enolpyruvate with concomitant protonation at C3 by Glu341. A tetrahedral intermediate is formed. Glu341 is then thought to act as a general base at C3, initiating the collapse of the intermediate, elimination of phosphate and the formation of enolpyruvylshikimate 3-phosphate. The most recent work suggests a hybrid acid/base- electrostatic reaction, with catalytic residues optimised for acid/base and electrostatic roles. Glu341 is thought to act as both a general acid, protonating C3 in the addition step, and a general base, deprotonating C3 in the elimination step while also stabilising the cationic intermediate. This is achieved by the formation of an electrostatic 'sandwich' with Asp313.
Step 1. 
References: Catalytic Residues and an Electrostatic Sandwich That Promote Enolpyruvyl Shikimate 3-Phosphate Synthase (AroA) Catalysis† (PMID:19271774); An Unusual Cation-Binding Site and Distinct Domain–Domain Interactions Distinguish Class II Enolpyruvylshikimate-3-phosphate Synthases (PMID:26813771); Characterization of Streptococcus pneumoniae 5-enolpyruvylshikimate 3-phosphate synthase and its activation by univalent cations. (PMID:10601870); Interaction of the herbicide glyphosate with its target enzyme 5-enolpyruvylshikimate 3-phosphate synthase in atomic detail (PMID:11171958); Transition State Analysis of Enolpyruvylshikimate 3-Phosphate (EPSP) Synthase (AroA)-Catalyzed EPSP Hydrolysis (PMID:22765279); Transition State Analysis of Acid-Catalyzed Hydrolysis of an Enol Ether, Enolpyruvylshikimate 3-Phosphate (EPSP) (PMID:22765168); doi:10.1046/j.1365-2958.2003.03885.x; 5-Enolpyruvylshikimate-3-phosphate synthase: Determination of the protonation state of active site residues by the semiempirical method (PMID:18325563); A New View of the Mechanisms of UDP-N-Acetylglucosamine Enolpyruvyl Transferase (MurA) and 5-Enolpyruvylshikimate-3-phosphate Synthase (AroA) Derived from X-ray Structures of Their Tetrahedral Reaction Intermediate States (PMID:13129913)

Catalytic residues:
- Asp49 (Asp49 in PDB 1g6t chain A, CATH 3.65.10.10): metal ligand
- Asp313 (Asp313 in PDB 1g6t chain A, CATH 3.65.10.10): electrostatic stabiliser, proton shuttle (general acid/base)
- Glu341 (Glu341 in PDB 1g6t chain A, CATH 3.65.10.10): electrostatic stabiliser, metal ligand, proton shuttle (general acid/base)
- His385 (His385 in PDB 1g6t chain A, CATH 3.65.10.10): steric role
- Lys411 (Lys411 in PDB 1g6t chain A, CATH 3.65.10.10): steric role
- Asn94 (Asn94 in PDB 1g6t chain A, CATH 3.65.10.10): metal ligand
- Arg386 (Arg386 in PDB 1g6t chain A, CATH 3.65.10.10): transition state stabiliser
